vestitol and sativan biosynthesis (MetaCyc pathway; reactions matched in BKMS-react)

1. Medicarpin + NADPH + H+ <=> (-)-Vestitol + NADP+
   enzyme:  (EC 1.23.1);  (EC 1.3.1);  (EC 1.1.1)
   note: pterocarpan reductase   possibly intermediate (quinone methide); natural substrates
   ids: KEGG R07739; MetaCyc RXN-16255,RXN-8936
2. S-adenosyl-L-methionine + (-)-vestitol = H+ + (-)-sativan + S-adenosyl-L-homocysteine
   enzyme:  (EC 2.1.1)
   note: natural substrates
   ids: MetaCyc RXN-8937
Gene names in square brackets are Swiss-Prot proteins with that EC number.